Reactions of a pathway with the enzymes measured for them
1. 8-Amino-7-oxononanoate + S-Adenosylmethioninamine <-> 7,8-Diaminononanoate + S-Adenosyl-3-methylthiopropanal
   adenosylmethionine---8-amino-7-oxononanoate transaminase (EC 2.6.1.62): Escherichia coli bioA (P12995)
2. ATP + Coenzyme A + Pimelate <-> Diphosphate + AMP + 6-Carboxyhexanoyl-CoA
3. L-Alanine + 6-Carboxyhexanoyl-CoA <-> Coenzyme A + CO2 + 8-Amino-7-oxononanoate
   8-amino-7-oxononanoate synthase (EC 2.3.1.47): Escherichia coli bioF (P12998); Lysinibacillus sphaericus bioF (P22806); Mycobacterium tuberculosis bioF1 (P9WQ87); Thermus thermophilus TTHA1582 (Q5SHZ8)
   inhibitors (-): 2-Amino-3-hydroxy-2-methylnonadioic acid; 4-Carboxybutyl(1-amino-1-carboxyethyl)phosphonate; 8-Amino-7-oxo-8-phosphonononanoic acid; D-8-Amino-7-oxononanoate; D-Alanine
4. 2 S-Adenosyl-L-methionine + Dethiobiotin + Sulfur-(sulfur carrier) + 2 reduced [2Fe-2S] Ferredoxin <-> 2 L-Methionine + Biotin + 2 5'-Deoxyadenosine + 2 oxidized [2Fe-2S] Ferredoxin + (Sulfur carrier)
   biotin synthase (EC 2.8.1.6): Escherichia coli bioB (P12996)
   activators (+): NADPH
5. S-Adenosyl-L-methionine + 8-Amino-7-oxononanoate <-> 7,8-Diaminononanoate + S-Adenosyl-4-methylthio-2-oxobutanoate
   adenosylmethionine---8-amino-7-oxononanoate transaminase (EC 2.6.1.62): Escherichia coli bioA (P12995); Mycobacterium tuberculosis bioA (P9WQ81)
   inhibitors (-): 4-(4c-Aminocyclohexa-2,5-dien-1r-yl)propanol; 7-Amino-8-oxononanoate; Adenine; Adenosine; Amiclenomycin; S-Adenosyl-L-(2-hydroxy-4-methylthio)butanoate; S-Adenosyl-L-ethionine
   cofactors: Pyridoxal phosphate; Pyridoxamine phosphate
6. H2O + N6-D-Biotinyl-L-lysine <-> L-Lysine + Biotin
7. Peptide + N6-D-Biotinyl-L-lysine <-> Holo-[carboxylase]
8. Biotinyl-5'-AMP + Apo-[carboxylase] <-> AMP + Holo-[carboxylase]
9. Sulfur + Dethiobiotin <-> Biotin
10. ATP + CO2 + 7,8-Diaminononanoate <-> ADP + Phosphate + Dethiobiotin
   dethiobiotin synthase (EC 6.3.3.3): Escherichia coli bioD1 (P13000); Mycobacterium tuberculosis bioD (P9WPQ5)
   cofactors: Mg2+
11. ATP + Biotin <-> Diphosphate + Biotinyl-5'-AMP
12. Coenzyme A + Biotinyl-5'-AMP <-> AMP + Biotinyl-CoA

Pathway: Biotin metabolism (SABIO-RK).